Bismuth subnitrate (JP19/USP)
KEGG drug D01642
Also called: Mammol (TN)

Properties:
* Formula: BiN3H2O9
* Exact mass: 396.9595
* Mol weight: 397.01

Efficacy:
* Antidiarrheal

Classification:
* Anatomical Therapeutic Chemical (ATC) classification > A ALIMENTARY TRACT AND METABOLISM > A02 DRUGS FOR ACID RELATED DISORDERS > A02B DRUGS FOR PEPTIC ULCER AND GASTRO-OESOPHAGEAL REFLUX DISEASE (GORD) > A02BX Other drugs for peptic ulcer and gastro-oesophageal reflux disease (GORD) > A02BX12 Bismuth subnitrate
* Therapeutic category of drugs in Japan > 2  Agents affecting individual organs > 23  Digestive organ agents > 231  Antidiarrheals, intestinal regulators > 2315  Bismuth salts
* Classification of Japanese OTC drugs > Agents for digestive organs > 16 Antidiarrheals
* Classification of Japanese OTC drugs > Agents for  urogenital organs and anus > 30 Hemorrhoid drugs for external use
* Risk category of Japanese OTC drugs > Second-class OTC drugs > Inorganic and organic chemicals > Bismuth subnitrate
* Risk category of Japanese OTC drugs > Third-class OTC drugs > Inorganic and organic chemicals > Bismuth subnitrate
* Drugs listed in the Japanese Pharmacopoeia > Chemicals

Comment:
* Same as: C13102
* Therapeutic category: 2315
* ATC code: A02BX12
* Product: D01642<JP>

Cross-references:
* CAS: 1304-85-4
* PubChem: 7848705
* ChEBI: 31293
